Possible Homo sapiens genes, matched automatically to the figure's text: DERA, ALDOA, RPE, TKT, ALDOC, PGLS, G6PD

Caption: Protein-protein interaction (PPI) regulatory network of proteins involved in the pentose phosphate pathway (PPP). Differentially expressed proteins of the PPP were combined for building a regulatory network using String software. (A) The evidence-based interaction network analysis, (B) The confidence-based interaction network analysis, (C) The molecular action-based interaction network analysis, (D) A k means cluster analysis of the genes. (E) A Markov Cluster Algorithm (MCL) cluster analysis of the genes.
Paper: Placental Growth Factor Regulates the Pentose Phosphate Pathway and Antioxidant Defense Systems in Human Retinal Endothelial Cells. Madhu Sudhana Saddala, et al. J Proteomics. ;217:103682-103682. PMC7439780, F6
Pathway figure: Protein-protein interaction (PPI) regulatory network of proteins involved in the pentose phosphate pathway (PPP)
